EC 2.3.1.83: phosphatidylcholine--dolichol O-acyltransferase

Reaction catalysed:
- a di-trans,poly-cis-dolichol + a 1,2-diacyl-sn-glycero-3-phosphocholine = an acyl-di-trans,poly-cis-dolichol + a 1-acyl-sn-glycero-3-phosphocholine
Class: Transferases (EC 2.-.-.-) > Acyltransferases (EC 2.3.-.-) > Transferring groups other than amino-acyl groups (EC 2.3.1.-)
Rhea reactions: a di-trans,poly-cis-dolichol + a 1,2-diacyl-sn-glycero-3-phosphocholine = an acyl-di-trans,poly-cis-dolichol + a 1-acyl-sn-glycero-3-phosphocholine (RHEA:19285)
